Source: MiMeDB, the Microbial Metabolites Database

Reactions (main precursor => main product):
PC(15:0/16:0) => hexadecanoic acid; enzyme: Lipid droplet phospholipase 1; found in 1 microbe; source RHEA
PC(15:1(11Z)/16:0) => hexadecanoic acid; enzyme: Lipid droplet phospholipase 1; found in 1 microbe; source RHEA
PC(15:1(9Z)/16:0) => hexadecanoic acid; enzyme: Lipid droplet phospholipase 1; found in 1 microbe; source RHEA
PC(18:3(6Z,9Z,12Z)/16:0) => hexadecanoic acid; enzyme: Lipid droplet phospholipase 1; found in 1 microbe; source RHEA
PC(18:4(6Z,9Z,12Z,15Z)/16:0) => hexadecanoic acid; enzyme: Lipid droplet phospholipase 1; found in 1 microbe; source RHEA
PC(20:1(11Z)/16:0) => hexadecanoic acid; enzyme: Lipid droplet phospholipase 1; found in 1 microbe; source RHEA
PC(20:3(5Z,8Z,11Z)/16:0) => hexadecanoic acid; enzyme: Lipid droplet phospholipase 1; found in 1 microbe; source RHEA
PC(20:5(5Z,8Z,11Z,14Z,17Z)/16:0) => hexadecanoic acid; enzyme: Lipid droplet phospholipase 1; found in 1 microbe; source RHEA
PC(16:1(11Z)/18:1(11Z)) => LysoPC(16:1(11Z)/0:0); enzyme: Lipid droplet phospholipase 1; found in 1 microbe; source RHEA
PC(15:0/18:1(11Z)) => LysoPC(15:0); enzyme: Lipid droplet phospholipase 1; found in 1 microbe; source RHEA
PC(12:0/22:1(9Z)) => (9Z)‐Docos‐9‐enoic acid; enzyme: Lipid droplet phospholipase 1; found in 1 microbe; source RHEA
PC(14:1(11Z)/22:1(9Z)) => (9Z)‐Docos‐9‐enoic acid; enzyme: Lipid droplet phospholipase 1; found in 1 microbe; source RHEA
PC(14:1(9Z)/22:1(9Z)) => (9Z)‐Docos‐9‐enoic acid; enzyme: Lipid droplet phospholipase 1; found in 1 microbe; source RHEA
PC(12:0/24:1(9Z)) => (9Z)‐Tetracos‐9‐enoic acid; enzyme: Lipid droplet phospholipase 1; found in 1 microbe; source RHEA
PC(12:0/18:1(11Z)) => cis‐Vaccenic acid; enzyme: Lipid droplet phospholipase 1; found in 1 microbe; source RHEA
PC(14:1(11Z)/18:1(11Z)) => cis‐Vaccenic acid; enzyme: Lipid droplet phospholipase 1; found in 1 microbe; source RHEA
PC(14:1(9Z)/18:1(11Z)) => cis‐Vaccenic acid; enzyme: Lipid droplet phospholipase 1; found in 1 microbe; source RHEA
PC(15:1(11Z)/18:1(11Z)) => cis‐Vaccenic acid; enzyme: Lipid droplet phospholipase 1; found in 1 microbe; source RHEA
PC(15:1(9Z)/18:1(11Z)) => cis‐Vaccenic acid; enzyme: Lipid droplet phospholipase 1; found in 1 microbe; source RHEA
PC(18:3(6Z,9Z,12Z)/18:1(11Z)) => cis‐Vaccenic acid; enzyme: Lipid droplet phospholipase 1; found in 1 microbe; source RHEA
PC(18:4(6Z,9Z,12Z,15Z)/18:1(11Z)) => cis‐Vaccenic acid; enzyme: Lipid droplet phospholipase 1; found in 1 microbe; source RHEA
PC(20:3(5Z,8Z,11Z)/18:1(11Z)) => cis‐Vaccenic acid; enzyme: Lipid droplet phospholipase 1; found in 1 microbe; source RHEA
PC(20:5(5Z,8Z,11Z,14Z,17Z)/18:1(11Z)) => cis‐Vaccenic acid; enzyme: Lipid droplet phospholipase 1; found in 1 microbe, among them Saccharomyces cerevisiae; source RHEA
PC(22:1(13Z)/18:1(11Z)) => cis‐Vaccenic acid; enzyme: Lipid droplet phospholipase 1; found in 1 microbe; source RHEA
PC(22:2(13Z,16Z)/18:1(11Z)) => cis‐Vaccenic acid; enzyme: Lipid droplet phospholipase 1; found in 1 microbe; source RHEA
PC(22:4(7Z,10Z,13Z,16Z)/18:1(11Z)) => cis‐Vaccenic acid; enzyme: Lipid droplet phospholipase 1; found in 1 microbe; source RHEA
PC(24:1(15Z)/18:1(11Z)) => cis‐Vaccenic acid; enzyme: Lipid droplet phospholipase 1; found in 1 microbe; source RHEA
PC(12:0/23:1(11Z)) => 11Z-Tricosenoic acid; enzyme: Lipid droplet phospholipase 1; found in 1 microbe; source RHEA
PC(12:0/24:1(11Z)) => 11Z-Tetracosenoic acid; enzyme: Lipid droplet phospholipase 1; found in 1 microbe; source RHEA
PC(18:2(9Z,12Z)/16:1(9Z)) => Linoleic acid; enzyme: cGAMP-activated phospholipase; found in 3 microbes, among them Escherichia coli, Vibrio cholerae; source RHEA
PC(18:2(9Z,12Z)/18:0) => Linoleic acid; enzyme: cGAMP-activated phospholipase; found in 3 microbes, among them Escherichia coli, Vibrio cholerae; source RHEA
PC(18:2(9Z,12Z)/18:1(11Z)) => Linoleic acid; enzyme: cGAMP-activated phospholipase; found in 3 microbes, among them Escherichia coli, Vibrio cholerae; source RHEA
PC(18:2(9Z,12Z)/18:1(9Z)) => Linoleic acid; enzyme: cGAMP-activated phospholipase; found in 3 microbes, among them Escherichia coli, Vibrio cholerae; source RHEA
PC(18:2(9Z,12Z)/18:2(9Z,12Z)) => Linoleic acid; enzyme: cGAMP-activated phospholipase; found in 3 microbes, among them Escherichia coli, Vibrio cholerae; source RHEA
PC(18:2(9Z,12Z)/18:3(9Z,12Z,15Z)) => Linoleic acid; enzyme: cGAMP-activated phospholipase; found in 3 microbes, among them Escherichia coli, Vibrio cholerae; source RHEA
PC(18:2(9Z,12Z)/18:4(6Z,9Z,12Z,15Z)) => Linoleic acid; enzyme: cGAMP-activated phospholipase; found in 3 microbes, among them Escherichia coli, Vibrio cholerae; source RHEA
PC(18:2(9Z,12Z)/20:2(11Z,14Z)) => Linoleic acid; enzyme: cGAMP-activated phospholipase; found in 3 microbes, among them Escherichia coli, Vibrio cholerae; source RHEA
PC(18:2(9Z,12Z)/20:3(5Z,8Z,11Z)) => Linoleic acid; enzyme: cGAMP-activated phospholipase; found in 3 microbes, among them Escherichia coli, Vibrio cholerae; source RHEA
PC(18:2(9Z,12Z)/20:3(8Z,11Z,14Z)) => Linoleic acid; enzyme: cGAMP-activated phospholipase; found in 3 microbes, among them Escherichia coli, Vibrio cholerae; source RHEA
PC(18:2(9Z,12Z)/20:4(5Z,8Z,11Z,14Z)) => Linoleic acid; enzyme: cGAMP-activated phospholipase; found in 3 microbes, among them Escherichia coli, Vibrio cholerae; source RHEA
PC(18:2(9Z,12Z)/20:4(8Z,11Z,14Z,17Z)) => Linoleic acid; enzyme: cGAMP-activated phospholipase; found in 3 microbes, among them Escherichia coli, Vibrio cholerae; source RHEA
PC(18:2(9Z,12Z)/22:0) => Linoleic acid; enzyme: cGAMP-activated phospholipase; found in 3 microbes, among them Escherichia coli, Vibrio cholerae; source RHEA
PC(18:2(9Z,12Z)/22:1(13Z)) => Linoleic acid; enzyme: cGAMP-activated phospholipase; found in 3 microbes, among them Escherichia coli, Vibrio cholerae; source RHEA
PC(18:2(9Z,12Z)/22:2(13Z,16Z)) => Linoleic acid; enzyme: cGAMP-activated phospholipase; found in 3 microbes, among them Escherichia coli, Vibrio cholerae; source RHEA
PC(18:2(9Z,12Z)/24:0) => Linoleic acid; enzyme: cGAMP-activated phospholipase; found in 3 microbes, among them Escherichia coli, Vibrio cholerae; source RHEA
PC(18:2(9Z,12Z)/16:0) => Linoleic acid; enzyme: cGAMP-activated phospholipase; found in 3 microbes, among them Escherichia coli, Vibrio cholerae; source RHEA
PC(18:2(9Z,12Z)/20:1(11Z)) => Linoleic acid; enzyme: cGAMP-activated phospholipase; found in 3 microbes, among them Escherichia coli, Vibrio cholerae; source RHEA
PC(20:4(5Z,8Z,11Z,14Z)/16:1(9Z)) => Arachidonic acid; enzyme: cGAMP-activated phospholipase; found in 3 microbes, among them Escherichia coli, Vibrio cholerae; source RHEA
PC(20:4(5Z,8Z,11Z,14Z)/18:1(11Z)) => Arachidonic acid; enzyme: cGAMP-activated phospholipase; found in 3 microbes, among them Escherichia coli, Vibrio cholerae; source RHEA
PC(20:4(5Z,8Z,11Z,14Z)/18:1(9Z)) => Arachidonic acid; enzyme: cGAMP-activated phospholipase; found in 3 microbes, among them Escherichia coli, Vibrio cholerae; source RHEA
PC(20:4(5Z,8Z,11Z,14Z)/18:2(9Z,12Z)) => Arachidonic acid; enzyme: cGAMP-activated phospholipase; found in 3 microbes, among them Escherichia coli, Vibrio cholerae; source RHEA
PC(20:4(5Z,8Z,11Z,14Z)/20:0) => Arachidonic acid; enzyme: cGAMP-activated phospholipase; found in 3 microbes, among them Escherichia coli, Vibrio cholerae; source RHEA
PC(20:4(5Z,8Z,11Z,14Z)/20:1(11Z)) => Arachidonic acid; enzyme: cGAMP-activated phospholipase; found in 3 microbes, among them Escherichia coli, Vibrio cholerae; source RHEA
PC(20:4(5Z,8Z,11Z,14Z)/22:0) => Arachidonic acid; enzyme: cGAMP-activated phospholipase; found in 3 microbes; source RHEA
PC(20:4(5Z,8Z,11Z,14Z)/14:0) => Arachidonic acid; enzyme: cGAMP-activated phospholipase; found in 3 microbes, among them Escherichia coli, Vibrio cholerae; source RHEA
PC(18:3(9Z,12Z,15Z)/16:0) => alpha-Linolenic acid; enzyme: cGAMP-activated phospholipase; found in 3 microbes, among them Escherichia coli, Vibrio cholerae; source RHEA
PC(18:3(9Z,12Z,15Z)/16:1(9Z)) => alpha-Linolenic acid; enzyme: cGAMP-activated phospholipase; found in 3 microbes, among them Escherichia coli, Vibrio cholerae; source RHEA
PC(18:3(9Z,12Z,15Z)/18:0) => alpha-Linolenic acid; enzyme: cGAMP-activated phospholipase; found in 3 microbes, among them Escherichia coli, Vibrio cholerae; source RHEA
PC(18:3(9Z,12Z,15Z)/18:1(11Z)) => alpha-Linolenic acid; enzyme: cGAMP-activated phospholipase; found in 3 microbes, among them Escherichia coli, Vibrio cholerae; source RHEA
PC(18:3(9Z,12Z,15Z)/18:1(9Z)) => alpha-Linolenic acid; enzyme: cGAMP-activated phospholipase; found in 3 microbes, among them Escherichia coli, Vibrio cholerae; source RHEA
PC(18:3(9Z,12Z,15Z)/18:2(9Z,12Z)) => alpha-Linolenic acid; enzyme: cGAMP-activated phospholipase; found in 3 microbes, among them Escherichia coli, Vibrio cholerae; source RHEA
PC(18:3(9Z,12Z,15Z)/18:3(6Z,9Z,12Z)) => alpha-Linolenic acid; enzyme: cGAMP-activated phospholipase; found in 3 microbes, among them Escherichia coli, Vibrio cholerae; source RHEA
PC(18:3(9Z,12Z,15Z)/18:3(9Z,12Z,15Z)) => alpha-Linolenic acid; enzyme: cGAMP-activated phospholipase; found in 3 microbes, among them Escherichia coli, Vibrio cholerae; source RHEA
PC(18:3(9Z,12Z,15Z)/20:1(11Z)) => alpha-Linolenic acid; enzyme: cGAMP-activated phospholipase; found in 3 microbes, among them Escherichia coli, Vibrio cholerae; source RHEA
PC(18:3(9Z,12Z,15Z)/20:2(11Z,14Z)) => alpha-Linolenic acid; enzyme: cGAMP-activated phospholipase; found in 3 microbes, among them Escherichia coli, Vibrio cholerae; source RHEA
PC(18:3(9Z,12Z,15Z)/20:3(5Z,8Z,11Z)) => alpha-Linolenic acid; enzyme: cGAMP-activated phospholipase; found in 3 microbes, among them Escherichia coli, Vibrio cholerae; source RHEA
PC(18:3(9Z,12Z,15Z)/20:3(8Z,11Z,14Z)) => alpha-Linolenic acid; enzyme: cGAMP-activated phospholipase; found in 3 microbes, among them Escherichia coli, Vibrio cholerae; source RHEA
PC(18:3(9Z,12Z,15Z)/22:0) => alpha-Linolenic acid; enzyme: cGAMP-activated phospholipase; found in 3 microbes, among them Escherichia coli, Vibrio cholerae; source RHEA
PC(18:3(9Z,12Z,15Z)/22:1(13Z)) => alpha-Linolenic acid; enzyme: cGAMP-activated phospholipase; found in 3 microbes, among them Escherichia coli, Vibrio cholerae; source RHEA
PC(18:3(9Z,12Z,15Z)/22:2(13Z,16Z)) => alpha-Linolenic acid; enzyme: cGAMP-activated phospholipase; found in 3 microbes, among them Escherichia coli, Vibrio cholerae; source RHEA
PC(18:3(9Z,12Z,15Z)/24:1(15Z)) => alpha-Linolenic acid; enzyme: cGAMP-activated phospholipase; found in 3 microbes, among them Escherichia coli, Vibrio cholerae; source RHEA
PC(18:3(9Z,12Z,15Z)/20:0) => alpha-Linolenic acid; enzyme: cGAMP-activated phospholipase; found in 3 microbes, among them Escherichia coli, Vibrio cholerae; source RHEA
PC(20:0/14:1(9Z)) => Arachidic acid; enzyme: cGAMP-activated phospholipase; found in 3 microbes, among them Escherichia coli, Vibrio cholerae; source RHEA
PC(20:0/16:1(9Z)) => Arachidic acid; enzyme: cGAMP-activated phospholipase; found in 3 microbes, among them Escherichia coli, Vibrio cholerae; source RHEA
PC(20:0/18:3(6Z,9Z,12Z)) => Arachidic acid; enzyme: cGAMP-activated phospholipase; found in 3 microbes, among them Escherichia coli, Vibrio cholerae; source RHEA
PC(20:0/18:3(9Z,12Z,15Z)) => Arachidic acid; enzyme: cGAMP-activated phospholipase; found in 3 microbes, among them Escherichia coli, Vibrio cholerae; source RHEA
PC(20:0/18:4(6Z,9Z,12Z,15Z)) => Arachidic acid; enzyme: cGAMP-activated phospholipase; found in 3 microbes, among them Escherichia coli, Vibrio cholerae; source RHEA
PC(20:0/20:2(11Z,14Z)) => Arachidic acid; enzyme: cGAMP-activated phospholipase; found in 3 microbes, among them Escherichia coli, Vibrio cholerae; source RHEA
PC(20:0/20:3(5Z,8Z,11Z)) => Arachidic acid; enzyme: cGAMP-activated phospholipase; found in 3 microbes, among them Escherichia coli, Vibrio cholerae; source RHEA
PC(20:0/20:3(8Z,11Z,14Z)) => Arachidic acid; enzyme: cGAMP-activated phospholipase; found in 3 microbes, among them Escherichia coli, Vibrio cholerae; source RHEA

Reaction type: Hydrolysis